Coenzyme F0 biosynthesis in Methanosarcina acetivorans (strain ATCC 35395 / DSM 2834 / JCM 12185 / C2A)

Class: Cofactor biosynthesis

Member: 7,8-didemethyl-8-hydroxy-5-deazariboflavin synthase, gene cofG (MA_1491), UniProt Q8TQP9, EC 4.3.1.32
  5-amino-5-(4-hydroxybenzyl)-6-(D-ribitylimino)-5,6-dihydrouracil + S-adenosyl-L-methionine = 7,8-didemethyl-8-hydroxy-5-deazariboflavin + 5'-deoxyadenosine + L-methionine + NH4(+) + H(+) [RHEA:55204]
  Cofactors: [4Fe-4S] cluster
  Evidence for the pathway: by sequence model
Member: 5-amino-6-(D-ribitylamino)uracil--L-tyrosine 4-hydroxyphenyl transferase 1, gene cofH1 (MA_1490), UniProt Q8TQQ0, EC 2.5.1.147
  5-amino-6-(D-ribitylamino)uracil + L-tyrosine + S-adenosyl-L-methionine = 5-amino-5-(4-hydroxybenzyl)-6-(D-ribitylimino)-5,6-dihydrouracil + 2-iminoacetate + 5'-deoxyadenosine + L-methionine + H(+) [RHEA:55200]
  Cofactors: [4Fe-4S] cluster
  Function: Catalyzes the radical-mediated synthesis of 5-amino-5-(4-hydroxybenzyl)-6-(D-ribitylimino)-5,6-dihydrouracil from 5-amino-6-(D-ribitylamino)uracil and L-tyrosine.
  Evidence for the pathway: by sequence model
Member: 5-amino-6-(D-ribitylamino)uracil--L-tyrosine 4-hydroxyphenyl transferase 2, gene cofH2 (MA_1489), UniProt Q8TQQ1, EC 2.5.1.147
  5-amino-6-(D-ribitylamino)uracil + L-tyrosine + S-adenosyl-L-methionine = 5-amino-5-(4-hydroxybenzyl)-6-(D-ribitylimino)-5,6-dihydrouracil + 2-iminoacetate + 5'-deoxyadenosine + L-methionine + H(+) [RHEA:55200]
  Cofactors: [4Fe-4S] cluster
  Function: Catalyzes the radical-mediated synthesis of 5-amino-5-(4-hydroxybenzyl)-6-(D-ribitylimino)-5,6-dihydrouracil from 5-amino-6-(D-ribitylamino)uracil and L-tyrosine.
  Evidence for the pathway: by sequence model
